Organism: Salmonella paratyphi A (strain AKU_12601)

Sub-pathway: 3-deoxy-D-manno-octulosonate from D-ribulose 5-phosphate
Step 2 of 3: 2-dehydro-3-deoxyphosphooctonate aldolase, gene kdsA (SSPA1028), UniProt B5BI79, EC 2.5.1.55
  D-arabinose 5-phosphate + phosphoenolpyruvate + H2O = 3-deoxy-alpha-D-manno-2-octulosonate-8-phosphate + phosphate [RHEA:14053]
  Location: Cytoplasm
  Evidence for the pathway: by sequence model

Pathway: 3-deoxy-D-manno-octulosonate biosynthesis (carbohydrate biosynthesis) in Salmonella paratyphi A (strain AKU_12601).
